MNXR116228: reaction in the MetaNetX namespace

Reaction: atrazine (MNXM1102177) + a reduced two electron carrier (MNXM36) + O2 (MNXM735438) = deethylatrazine (MNXM5709) + acetaldehyde (MNXM75) + Acceptor (MNXM8975) + H2O (WATER)
Not balanced or not checked.
Compounds:
- atrazine (MNXM1102177; chebi:15930), C8H14ClN5, charge 0, SMILES CCNC1=NC(Cl)=NC(NC(C)C)=N1
- a reduced two electron carrier (MNXM36; metacycM:Donor-H2), H4*, charge 0, SMILES [H][*]([H])([H])[H]
- O2 (MNXM735438; chebi:15379), O2, charge 0, SMILES O=O
- deethylatrazine (MNXM5709; chebi:28212), C6H10ClN5, charge 0, SMILES CC(C)NC1=NC(N)=NC(Cl)=N1
- acetaldehyde (MNXM75; chebi:15343), C2H4O, charge 0, SMILES CC=O
- Acceptor (MNXM8975; keggC:C00028)
- H2O (WATER; mnx:WATER), H2O, charge 0, SMILES [H]O[H]

The same reaction in each source database:
- MetaCyc R461-RXN: atrazine + dioxygen + a reduced two electron carrier => deethylatrazine + acetaldehyde + H2O + an oxidized electron carrier
- ModelSEED rxn42386: O2 + Atrazine + Donor-H2 = H2O + Acetaldehyde + Deethylatrazine + Acceptor
